Pathway figure: miRNome and Functional Network Analysis of PGRMC1 Regulated miRNA Target Genes Identify Pathways and Biological Functions Associated With Triple Negative Breast Cancer
Paper: miRNome and Functional Network Analysis of PGRMC1 Regulated miRNA Target Genes Identify Pathways and Biological Functions Associated With Triple Negative Breast Cancer. Diego A. Pedroza, et al. Front Oncol. 2021;11:710337. PMC8327780, F6

Caption: Reactome pathway analysis of the genes identified by KEGG term analysis. (A) Reactome pathways analysis of the miRNA target genes (n = 112) identified following AG-205 treatment illustrates increased pathway involvement. (B) Top pathways involved within the miRNA target genes (n = 84) observed following PGRMC1 silencing were also mapped. Over-represented pathways are highlighted in yellow. All overexpressed pathways are from gene lists of formerly annotated and published signatures.
